FJX1
Organism: Homo sapiens
Identifier: Q86VR8
Protein name: Four-jointed box protein 1

Regulation collected from pathway and interaction resources:
AR (Androgen receptor) regulates transcription of FJX1 [HTRIdb; PMID 20610535]

Intercellular roles and location: ecm, intracellular, secreted